Organism: Saccharolobus islandicus (strain M.16.27) (Sulfolobus islandicus)

Sub-pathway: L-isoleucine from 2-oxobutanoate
Step 2 of 4: Ketol-acid reductoisomerase (NADP(+)), gene ilvC (M1627_1671), UniProt C3N6C4, EC 1.1.1.86
  (2R)-2,3-dihydroxy-3-methylbutanoate + NADP(+) = (2S)-2-acetolactate + NADPH + H(+) [RHEA:22068]
  (2R,3R)-2,3-dihydroxy-3-methylpentanoate + NADP(+) = (S)-2-ethyl-2-hydroxy-3-oxobutanoate + NADPH + H(+) [RHEA:13493]
  Cofactors: Mg(2+)
  Evidence for the pathway: by sequence model
Step 3 of 4: Dihydroxy-acid dehydratase, gene ilvD (M1627_2336), UniProt C3N1G8, EC 4.2.1.9
  (2R)-2,3-dihydroxy-3-methylbutanoate => 3-methyl-2-oxobutanoate + H2O [RHEA:24809]
  (2R,3R)-2,3-dihydroxy-3-methylpentanoate => (S)-3-methyl-2-oxopentanoate + H2O [RHEA:27694]
  Cofactors: [2Fe-2S] cluster, Mg(2+)
  Function: Functions in the biosynthesis of branched-chain amino acids. Catalyzes the dehydration of (2R,3R)-2,3-dihydroxy-3-methylpentanoate (2,3-dihydroxy-3-methylvalerate) into 2-oxo-3-methylpentanoate (2-oxo-3-methylvalerate) and of (2R)-2,3-dihydroxy-3-methylbutanoate (2,3-dihydroxyisovalerate) into 2-oxo-3-methylbutanoate (2-oxoisovalerate), the penultimate precursor to L-isoleucine and L-valine, respectively.
  Evidence for the pathway: by sequence model

Pathway: L-isoleucine biosynthesis (amino-acid biosynthesis) in Saccharolobus islandicus (strain M.16.27) (Sulfolobus islandicus).
